Curated chemical-gene interactions, Comparative Toxicogenomics Database
Organism: Homo sapiens

The compound results in decreased expression of protein:
- ACP1, ANP32B, BASP1, BCAP31, CCT6A, CCT7, CUTA, GNS, GSN, HMGB2, HNRNPH1, HSD17B10, IMPDH2, LMNA, LMNB2, MCM3, MYO18A, NPM3, NUP210, PPP1CA, PSMB4, RTRAF, SSB, TPT1, UBE2K (PMID 26102013)
- FSHB, LHB (PMID 9208491)
- PGR (PMID 8565696)

The compound results in increased expression of protein:
- CCT4, COMT, GATD3, GPX1, H1-2, H2AC12, H2AZ1, H2BC12, H3C13, H3C7, H4C8, HSPA1A, HYOU1, PITPNB, PRDX3, UBC, WDR1, YWHAQ (PMID 26102013)

The compound results in decreased expression of mRNA:
- CYP17A1, HSD17B4, STAR (PMID 16935330)

The compound results in increased activity of protein:
- CYP19A1 (PMID 20087668)
- NR1I2 (PMID 21068194)

The compound results in decreased activity of protein:
- CYP19A1 (PMID 15968818)

Interactions in context:
- the compound inhibits the reaction [Colforsin results in increased expression of CYP11A1 mRNA] (PMID 16935330)
- the compound inhibits the reaction [Colforsin results in increased expression of CYP19A1 mRNA] (PMID 16935330)
- the compound inhibits the reaction [CYP19A1 protein affects the chemical synthesis of 2-ethylidene-1,5-dimethyl-3,3-diphenylpyrrolidine] (PMID 15242824)
- the compound inhibits the reaction [CYP19A1 protein affects the metabolism of Methadone] (PMID 15242824)
- [Colforsin co-treated with the compound] results in decreased expression of HSD17B1 mRNA (PMID 16935330)
- the compound inhibits the reaction [Colforsin results in increased expression of HSD17B4 mRNA] (PMID 16935330)
- [the compound co-treated with Hydrogen Peroxide] results in increased oxidation of MPO protein (PMID 26102013)
- [MPO protein co-treated with Hydrogen Peroxide co-treated with 5,5-dimethyl-1-pyrroline-1-oxide] results in increased metabolism of the compound (PMID 20199096)
- [[MPO protein co-treated with Hydrogen Peroxide co-treated with 5,5-dimethyl-1-pyrroline-1-oxide] results in increased metabolism of the compound] which results in increased expression of MPO protein modified form (PMID 20199096)
- [the compound co-treated with 17 alpha-Hydroxyprogesterone Caproate] results in decreased expression of PGR protein (PMID 8565696)

Effects on cell and tissue processes:
- 4-aminobenzhydrazide inhibits the reaction [the compound results in increased positive regulation of apoptotic process], in HL-60 Cells (PMID 26102013)
- Hydrogen Peroxide promotes the reaction [the compound results in increased positive regulation of apoptotic process], in HL-60 Cells (PMID 26102013)
- the compound inhibits the reaction [Colforsin results in increased positive regulation of estrogen biosynthetic process], in Adrenal Cortex, Cell Line, Tumor (PMID 16935330)
- the compound inhibits the reaction [[Colforsin results in increased positive regulation of estrogen biosynthetic process] which results in increased abundance of Estradiol], in Adrenal Cortex, Cell Line, Tumor (PMID 16935330)
- the compound results in decreased positive regulation of estrogen biosynthetic process, in Adrenal Cortex, Cell Line, Tumor (PMID 16935330)
- [the compound results in decreased positive regulation of estrogen biosynthetic process] which results in decreased abundance of Estradiol, in Adrenal Cortex, Cell Line, Tumor (PMID 16935330)
- 4-aminobenzhydrazide inhibits the reaction [the compound results in increased positive regulation of necrotic cell death], in HL-60 Cells (PMID 26102013)
- the compound results in increased positive regulation of necrotic cell death, in HL-60 Cells (PMID 26102013)
- the compound results in decreased positive regulation of steroid hormone secretion, in Adrenal Cortex (PMID 11572034)
- the compound results in decreased progesterone biosynthetic process, in Adrenal Cortex, Cell Line, Tumor (PMID 16935330)
- [the compound results in decreased progesterone biosynthetic process] which results in decreased abundance of Progesterone, in Adrenal Cortex, Cell Line, Tumor (PMID 16935330)
- [Colforsin co-treated with the compound] results in decreased progesterone biosynthetic process, in Adrenal Cortex, Cell Line, Tumor (PMID 16935330)
- [[Colforsin co-treated with the compound] results in decreased progesterone biosynthetic process] which results in decreased abundance of Progesterone, in Adrenal Cortex, Cell Line, Tumor (PMID 16935330)
- [the compound co-treated with Hydrogen Peroxide] results in increased protein oxidation, in HL-60 Cells (PMID 26102013)
- the compound inhibits the reaction [Colforsin results in increased testosterone biosynthetic process], in Adrenal Cortex, Cell Line, Tumor (PMID 16935330)
- the compound inhibits the reaction [[Colforsin results in increased testosterone biosynthetic process] which results in increased abundance of Testosterone], in Adrenal Cortex, Cell Line, Tumor (PMID 16935330)
- the compound results in decreased testosterone biosynthetic process, in Adrenal Cortex, Cell Line, Tumor (PMID 16935330)
- [the compound results in decreased testosterone biosynthetic process] which results in decreased abundance of Testosterone, in Adrenal Cortex, Cell Line, Tumor (PMID 16935330)

Compound: Aminoglutethimide (MeSH D000616)
